Organism: Homo sapiens
Source: UniProt tissue, tissue

Members (3):
1. FILIP1L, PTGER4, SESTD1

Category: Vasculature